4 reactions in ModelSEED biochemistry, ordered through shared intermediates.

1. 2 NADPH + 3 H+ + D-methylmalonyl-CoA + Long-Chain-Acyl-ACPs <=> H2O + 2 NADP + CoA + CO2 + mycocerosyl-MAS
  unnamed reaction, rxn42060
2. Phthiocerols + 2 mycocerosyl-MAS <=> 2 ACP + CPD-18612
  unnamed reaction, rxn45242
3. ATP + H+ + Long-Chain-Fatty-Acids <=> PPi + Long-chain-fatty-acyl-AMPs
  unnamed reaction, rxn48076
4. ACP + Long-chain-fatty-acyl-AMPs <=> AMP + H+
  unnamed reaction, rxn41344

The MetaCyc pathway above is dimycocerosyl phthiocerol biosynthesis.
Classes: Fatty Acid and Lipid Biosynthesis